Organism: Chlorobaculum tepidum (strain ATCC 49652 / DSM 12025 / NBRC 103806 / TLS) (Chlorobium tepidum)

Sub-pathway: isopentenyl diphosphate from 1-deoxy-D-xylulose 5-phosphate
Step 1 of 6: 1-deoxy-D-xylulose 5-phosphate reductoisomerase, gene dxr (CT0125), UniProt Q8KG43, EC 1.1.1.267
  1-deoxy-D-xylulose 5-phosphate + NADPH + H(+) => 2-C-methyl-D-erythritol 4-phosphate + NADP(+) [RHEA:13717]
  Cofactors: Mg(2+), Mn(2+)
  Function: Catalyzes the NADPH-dependent rearrangement and reduction of 1-deoxy-D-xylulose-5-phosphate (DXP) to 2-C-methyl-D-erythritol 4-phosphate (MEP).
  Evidence for the pathway: by sequence model
Step 2 of 6: 2-C-methyl-D-erythritol 4-phosphate cytidylyltransferase, gene ispD (CT1317), UniProt Q8KCU3, EC 2.7.7.60
  2-C-methyl-D-erythritol 4-phosphate + CTP + H(+) = 4-CDP-2-C-methyl-D-erythritol + diphosphate [RHEA:13429]
  Evidence for the pathway: by sequence model
Step 3 of 6: 4-diphosphocytidyl-2-C-methyl-D-erythritol kinase, gene ispE (CT1495), UniProt Q8KCC7, EC 2.7.1.148
  4-CDP-2-C-methyl-D-erythritol + ATP = 4-CDP-2-C-methyl-D-erythritol 2-phosphate + ADP + H(+) [RHEA:18437]
  Evidence for the pathway: by sequence model
Step 4 of 6: 2-C-methyl-D-erythritol 2,4-cyclodiphosphate synthase, gene ispF (CT1601), UniProt Q8KC25, EC 4.6.1.12
  4-CDP-2-C-methyl-D-erythritol 2-phosphate = 2-C-methyl-D-erythritol 2,4-cyclic diphosphate + CMP [RHEA:23864]
  Cofactors: a divalent metal cation
  Evidence for the pathway: by sequence model
Step 5 of 6: 4-hydroxy-3-methylbut-2-en-1-yl diphosphate synthase (flavodoxin), gene ispG (CT0147), UniProt Q8KG23, EC 1.17.7.3
  (2E)-4-hydroxy-3-methylbut-2-enyl diphosphate + oxidized [flavodoxin] + H2O + 2 H(+) = 2-C-methyl-D-erythritol 2,4-cyclic diphosphate + reduced [flavodoxin] [RHEA:43604]
  Cofactors: [4Fe-4S] cluster
  Function: Converts 2C-methyl-D-erythritol 2,4-cyclodiphosphate (ME-2,4cPP) into 1-hydroxy-2-methyl-2-(E)-butenyl 4-diphosphate.
  Evidence for the pathway: by sequence model
Step 6 of 6: 4-hydroxy-3-methylbut-2-enyl diphosphate reductase, gene ispH (CT0283), UniProt Q8KFN9, EC 1.17.7.4
  isopentenyl diphosphate + 2 oxidized [2Fe-2S]-[ferredoxin] + H2O = (2E)-4-hydroxy-3-methylbut-2-enyl diphosphate + 2 reduced [2Fe-2S]-[ferredoxin] + 2 H(+) [RHEA:24488]
  dimethylallyl diphosphate + 2 oxidized [2Fe-2S]-[ferredoxin] + H2O = (2E)-4-hydroxy-3-methylbut-2-enyl diphosphate + 2 reduced [2Fe-2S]-[ferredoxin] + 2 H(+) [RHEA:24825]
  Cofactors: [4Fe-4S] cluster
  Evidence for the pathway: by sequence model

Pathway: isopentenyl diphosphate biosynthesis via DXP pathway (isoprenoid biosynthesis) in Chlorobaculum tepidum (strain ATCC 49652 / DSM 12025 / NBRC 103806 / TLS) (Chlorobium tepidum).
